A KEGG ortholog group

## Reactions catalysed
* L-Alanyl-D-glutamate <=> L-Alanyl-L-glutamate (R10938)
* N-Acetyl-D-glutamate <=> N-Acetyl-L-glutamate (R13097)

## Pathways
* D-Amino acid metabolism (map00470)

## Functional classification
* Enzymes > 5. Isomerases > 5.1  Racemases and epimerases > 5.1.1  Acting on amino acids and derivatives > 5.1.1.20  L-Ala-D/L-Glu epimerase
* Enzymes > 5. Isomerases > 5.1  Racemases and epimerases > 5.1.1  Acting on amino acids and derivatives > 5.1.1.25  N-acetyl-D-glutamate racemase

Name of this ortholog: L-Ala-D/L-Glu epimerase / N-acetyl-D-glutamate racemase
KEGG ortholog K19802
Symbol: ycjG, ykfB, dgcA
EC: 5.1.1.20, 5.1.1.25

## Genes in model organisms
* Escherichia coli K-12 MG1655: ycjG
* Bacillus subtilis subsp. subtilis 168: ykfB

## Cross-references
* COG: COG4948

## References
* Schmidt DM et al. Evolution of enzymatic activities in the enolase superfamily: functional assignment of unknown proteins in Bacillus subtilis and Escherichia coli as L-Ala-D/L-Glu epimerases. Biochemistry 40:15707-15 (2001) doi:10.1021/bi011640x
* Yu Y et al. Novel D-glutamate catabolic pathway in marine Proteobacteria and halophilic archaea. ISME J 17:537-548 (2023) doi:10.1038/s41396-023-01364-6
